(1-O-phosphoryl-N-acetyl-beta-D-galactosaminyl)-sn-glycerophospho-4-O-N-acetyl-beta-D-mannosaminyl-(1->4)-N-acetyl-alpha-D-glucosaminyl-diphospho-ditrans,octacis-undecaprenol (cpd35690) in ModelSEED biochemistry

formula C82H135N3O30P4, charge -4, mass 1766.866; SMILES CC(=O)N[C@@H]1[C@H](OC2[C@@H](CO)O[C@H](OP(=O)([O-])OP(=O)([O-])OC/C=C(/C)CC/C=C(/C)CC/C=C(/C)CC/C=C(/C)CC/C=C(/C)CC/C=C(/C)CC/C=C(/C)CC/C=C(/C)CC/C=C(\C)CC/C=C(\C)CCC=C(C)C)[C@H](NC(C)=O)[C@H]2O)O[C@H](CO)[C@@H](OP(=O)([O-])OC[C@H](O)COP(=O)([O-])O[C@@H]2O[C@H](CO)[C@H](O)[C@H](O)[C@H]2NC(C)=O)[C@@H]1O; InChIKey YDTFDEOTTACHLA-ASDKYVOASA-J

Synonyms: GalNAc-P-Gro-P-ManNAc-GlcNAc-PP-undecaprenol

MetaCyc CPD-19340

Formed in:
- prenyl-P-P-GlcNAc-ManNAc-P-Gro + UDP-GalNAc <=> H+ + UMP + (1-O-phosphoryl-N-acetyl-beta-D-galactosaminyl)-sn-glycerophospho-4-O-N-acetyl-beta-D-mannosaminyl-(1->4)-N-acetyl-alpha-D-glucosaminyl-diphospho-ditrans,octacis-undecaprenol (rxn44724)
Consumed in:
- UDP-glucose + (1-O-phosphoryl-N-acetyl-beta-D-galactosaminyl)-sn-glycerophospho-4-O-N-acetyl-beta-D-mannosaminyl-(1->4)-N-acetyl-alpha-D-glucosaminyl-diphospho-ditrans,octacis-undecaprenol <=> UDP + H+ + Glc-GalNAc-P-Gro-P-ManNAc-GlcNAc-PP-undecaprenol (rxn43459)